# Adenylate cyclase type 2 (ADCY2, UniProt Q08462)

Organism: Homo sapiens
Cofactors: 2 Magnesium
EC: 4.6.1.1

## Function
This is a membrane-bound, calmodulin-insensitive adenylyl cyclase.

## Reactions catalysed
Adenosine triphosphate => cAMP + Pyrophosphate
Adenosine triphosphate => Adenosine monophosphate + Pyrophosphate
Adenosine triphosphate => cAMP

## Reactions it takes part in
Guanine nucleotide-binding protein alpha + Adenylate cyclase type 2 => Guanine nucleotide-binding protein alpha + Adenylate cyclase type 2
Adenylate cyclase type 2 => cAMP + Pyrophosphate
Adenylate cyclase type 2 + Guanine nucleotide-binding protein alpha => Adenylate cyclase bound to G(s) subunit alpha

## Regulation
Guanine nucleotide-binding protein alpha activates (+) Adenylate cyclase type 2